Curated chemical-gene interactions, Comparative Toxicogenomics Database
Organism: Mus musculus

The compound results in increased activity of protein:
- Odc1 (PMID 2013121)

Compound: dicumyl peroxide (MeSH C037517)
